# Pyrimethanil
KEGG compound C11180

[Properties]
  Formula: C12H13N3
  Exact mass: 199.1109
  Mol weight: 199.25

[Classification]
  Pesticides > Pesticides > Fungicides > Pyrimidine fungicides

[Cross-references]
  CAS: 53112-28-0
  PubChem: 13361
  PDB-CCD: MUK[PDBj]
  NIKKAJI: J682.443I
